catechol
Sus scrofa, Comparative Toxicogenomics Database, MeSH C034221

Interactions in context:
- [S-Adenosylmethionine analog co-treated with COMT protein] results in increased methylation of catechol (PMID 20196537)
